NRROS: pathway-derived functional interactions
Reactome functional interaction network. Organism: Homo sapiens.

NRROS is acted on by [expression control] SPI1.